Lifestyles

Organism: Bacillus subtilis 168
Source: SubtiWiki functional category

Sub-categories: Exponential and early post-exponential lifestyles; Sporulation; Coping with stress
